# SFRP4 (secreted frizzled related protein 4)

Organism: Homo sapiens
Source: PhosphoSitePlus regulatory sites

Modified sites with a known effect (2):
- T186 phosphorylation: KCKKVKPtLATYLSK | function: molecular association, regulation | process: carcinogenesis, induced; transcription, induced; signaling pathway regulation | protein binding: CTNNB1 (induced) | note: induces B-catenin transcriptional activity and CD133 expression, regulates Wnt/B-catenin signaling pathway | PMID 31390565
- T189 phosphorylation: KVKPTLAtYLSKNYS | domain NTR | function: molecular association, regulation | process: carcinogenesis, induced; transcription, induced; signaling pathway regulation | protein binding: CTNNB1 (induced) | note: induces B-catenin transcriptional activity and CD133 expression, regulates Wnt/B-catenin signaling pathway | PMID 31390565

Protein type: Secreted; Secreted, signal peptide
UniProt: Q6FHJ7
